# Torcetrapib (USAN/INN)
KEGG drug D06195

Properties:
- Formula: C26H25F9N2O4
- Exact mass: 600.1671
- Mol weight: 600.47

Efficacy:
- Anti-atherosclerotic, Cholesteryl ester transfer protein inhibitor

Targets:
- CETP

Pathways of the targets:
- Cholesterol metabolism (hsa04979)

Classification:
- Target-based classification of drugs > Transporters > Other transporters > Channels and pores (TC:1) > CETP

Comment:
- Treatment of atherosclerosis, Heart disease

Cross-references:
- CAS: 262352-17-0
- PubChem: 47207853
- PDB-CCD: 0RP[PDBj]
- LigandBox: D06195
- NIKKAJI: J1.996.201F
